# SOX5 (SRY-box transcription factor 5)

Organism: Homo sapiens
Source: TRRUST v2
Content: regulatory links found by sentence-based text mining and checked by hand

Targets, direction not stated (1):
- SPAG6 (sperm associated antigen 6): PMID 20668334
